MNXR102091: O-antigen 4 polymerase with long chain

Reaction: 24 undecaprenyl diphosphate (MNXM1364680) + OA ST (MNXM146598) = 25 Undecaprenyl diphosphate galactose-rhamnose-mannose-abequose (MNXM145572)
Not balanced or not checked.

The same reaction in each source database:
- BiGG OA4L_ST (O-antigen 4 polymerase with long chain): 24 H+ + 24 Undecaprenyl diphosphate + OA ST[p] = 25 Undecaprenyl diphosphate galactose-rhamnose-mannose-abequose
